Pathway: spermidine biosynthesis
Organism: Escherichia coli (strain SE11)

Class: Amine and polyamine biosynthesis

Sub-pathway: spermidine from putrescine
Step 1 of 1: Polyamine aminopropyltransferase, gene speE (ECSE_0121), UniProt B6HZ96, EC 2.5.1.16
  S-adenosyl 3-(methylsulfanyl)propylamine + putrescine = S-methyl-5'-thioadenosine + spermidine + H(+) [RHEA:12721]
  Location: Cytoplasm
  Evidence for the pathway: by sequence model
